# monothiol bacilliredoxin
KEGG ortholog K26959
Symbol: brxC

## Functional classification
* KEGG Orthology (KO) > Not Included in Pathway or Brite > Unclassified: metabolism > Others

## Genes in model organisms
* Bacillus subtilis subsp. subtilis 168: ytxJ

## References
* Bolotin A et al. Identical amino acid sequence of the aroA(G) gene products of Bacillus subtilis 168 and B. subtilis Marburg strain. Microbiology 141 ( Pt 9):2219-22 (1995) PMID:7496534
* Gaballa A et al. The Bacillus subtilis monothiol bacilliredoxin BrxC (YtxJ) and the Bdr (YpdA) disulfide reductase reduce S-bacillithiolated proteins. Redox Biol 42:101935 (2021) PMID:33722570
